Automatic matches of the figure's words to Homo sapiens gene names (unchecked): PLCB3, RASA3, SIPA1, NRAS, RAP1GAP, RRAS, KRAS, MAP3K1, MAP3K2, MAP3K3, MAP3K12, RAF1, ARAF, BRAF, DCR, MAP2K1, MAP2K2, MAP2K7, MAPK3, MAPK1, ELK1, MAP2K4, MBP, MAPK10, JUN

Caption: The Hras-Braf MAP-Kinase pathway visualized using GenMAPP software. Right panel: representative gene expression in Hras-Braf MAP-Kinase pathway for DCR verse the control, indicating 0.66-fold down-expression of Braf but 1.70- and 1.51-fold over-expression of Mbp (myelin basic protein) and Mtab2 (methanol cobalamin methyltransferase 2), respectively. Left panel: summary overview of Braf expression in AE, PE, and DCR verse the control, representing 1.55-fold increase in AE, but 0.64- and 0.66-fold decrease in PE and DCR, respectively.
Paper: Reduced signaling of PI3K-Akt and RAS-MAPK pathways are the key targets for weight loss-induced cancer prevention by dietary calorie restriction and/or physical activity. Joseph Standard, et al. J Nutr Biochem. ;25(12):1317-1323. PMC4252505, Figure 3
Pathway figure: Hras-Braf MAP-Kinase pathway visualized using GenMAPP software
